Ortholog: arabinofuranan 3-O-arabinosyltransferase
KEGG ortholog K16647
Symbol: aftC
EC: 2.4.2.47

## Pathways
Lipoarabinomannan (LAM) biosynthesis (map00571)
Arabinogalactan biosynthesis - Mycobacterium (map00572)

## Functional classification
KEGG Orthology (KO) > Brite Hierarchies > Protein families: metabolism > Glycosyltransferases
Enzymes > 2. Transferases > 2.4  Glycosyltransferases > 2.4.2  Pentosyltransferases > 2.4.2.47  arabinofuranan 3-O-arabinosyltransferase
Glycosyltransferases > Polysaccharide > Bacterial polysaccharide (excluding LPS)

## Genes in model organisms
Mycobacterium tuberculosis H37Rv: aftC

## References
Zhang J et al. Reconstitution of functional mycobacterial arabinosyltransferase AftC proteoliposome and assessment of decaprenylphosphorylarabinose analogues as arabinofuranosyl donors. ACS Chem Biol 6:819-28 (2011) doi:10.1021/cb200091m
